Organism: Mus musculus

Receptors in cell-cell communication lists:
Ngfr (Tumor necrosis factor receptor superfamily member 16): listed by Baccin 2020, Cain 2020, CellChatDB v2, CellTalkDB, ConnectomeDB2025, Ding 2016, LIANA mouse consensus, NicheNet v1, Skelly 2018, Yuzwa 2016; NT signalling; secreted signaling; inferred from the human pair; GrowthFactor; secreted ligand; curators' verdict: not expressed; PMID 7852992, 7541633
Ntrk2 (BDNF/NT-3 growth factors receptor): listed by Baccin 2020, Cain 2020, CellChatDB v2, ConnectomeDB2025, LIANA mouse consensus, NicheNet v1, Skelly 2018, Yuzwa 2016; NT signalling; secreted signaling; inferred from the human pair; GrowthFactor; secreted ligand; curators' verdict: not expressed; PMID 27908981, 11855816, 7679912
Ntrk1 (High affinity nerve growth factor receptor): listed by Baccin 2020, Cain 2020, CellTalkDB, LIANA mouse consensus, NicheNet v1, Skelly 2018; GrowthFactor; secreted ligand; curators' verdict: not expressed; PMID 11114882
Ntrk3 (NT-3 growth factor receptor): listed by Cain 2020, NicheNet v1, Skelly 2018

Ligand: Ntf5